Organism: Escherichia coli K-12 MG1655
EC: 2.4.1.-
General function: transferase activity, transferring glycosyl groups
Specific function: Involved in O antigen modification. Catalyzes the transfer of the glucose residue from UDP-glucose to a lipid carrier (By similarity).

Gene Ontology:
Function: integral component of membrane; plasma membrane; transferase activity, transferring glycosyl groups

Protein: Bactoprenol glucosyl transferase homolog from prophage CPS-53 (yfdH, b2351, UniProt P77293)